Pathway: cholecalciferol biosynthesis
Organism: Rattus norvegicus (Rat)

Class: Hormone biosynthesis

Member: Sterol 26-hydroxylase, mitochondrial, gene Cyp27a1, UniProt P17178, EC 1.14.15.15
  5beta-cholestane-3alpha,7alpha,12alpha-triol + 6 reduced [adrenodoxin] + 3 O2 + 5 H(+) => (25R)-3alpha,7alpha,12alpha-trihydroxy-5beta-cholestan-26-oate + 6 oxidized [adrenodoxin] + 4 H2O [RHEA:34631]
  cholestanol + 2 reduced [adrenodoxin] + O2 + 2 H(+) => (25R)-26-hydroxycholestanol + 2 oxidized [adrenodoxin] + H2O [RHEA:53812]
  (25R)-3beta-hydroxycholest-5-en-7-one-26-al + 2 reduced [adrenodoxin] + O2 + H(+) => (25R)-3beta-hydroxycholest-5-en-7-one-26-oate + 2 oxidized [adrenodoxin] + H2O [RHEA:47380]
  (25R)-3beta,26-dihydroxycholest-5-en-7-one + 2 reduced [adrenodoxin] + O2 + 2 H(+) => (25R)-3beta-hydroxycholest-5-en-7-one-26-al + 2 oxidized [adrenodoxin] + 2 H2O [RHEA:47376]
  7-oxocholesterol + 2 reduced [adrenodoxin] + O2 + 2 H(+) => (25R)-3beta,26-dihydroxycholest-5-en-7-one + 2 oxidized [adrenodoxin] + H2O [RHEA:47344]
  calciol + 2 reduced [adrenodoxin] + O2 + 2 H(+) => calcidiol + 2 oxidized [adrenodoxin] + H2O [RHEA:46588] PMID:2175615
  (25R)-5beta-cholestane-3alpha,7alpha,12alpha,26-tetrol + 2 reduced [adrenodoxin] + O2 + 2 H(+) => (25R)-3alpha,7alpha,12alpha-trihydroxy-5beta-cholestan-26-al + 2 oxidized [adrenodoxin] + 2 H2O [RHEA:40231]
  2 reduced [adrenodoxin] + cholesterol + O2 + 2 H(+) => (25R)-cholest-5-ene-3beta,26-diol + 2 oxidized [adrenodoxin] + H2O [RHEA:46400] PMID:2175615
  (25R)-3beta,4beta-dihydroxycholest-5-en-26-al + 2 reduced [adrenodoxin] + O2 + H(+) => (25R)-3beta,4beta-dihydroxycholest-5-en-26-oate + 2 oxidized [adrenodoxin] + H2O [RHEA:46436]
  (25R)-4beta,26-dihydroxycholesterol + 2 reduced [adrenodoxin] + O2 + 2 H(+) => (25R)-3beta,4beta-dihydroxycholest-5-en-26-al + 2 oxidized [adrenodoxin] + 2 H2O [RHEA:46432]
  4beta-hydroxycholesterol + 2 reduced [adrenodoxin] + O2 + 2 H(+) => (25R)-4beta,26-dihydroxycholesterol + 2 oxidized [adrenodoxin] + H2O [RHEA:46428]
  (25R)-3beta-hydroxy-5-cholesten-26-al + 2 reduced [adrenodoxin] + O2 + H(+) => (25R)-3beta-hydroxy-5-cholestenoate + 2 oxidized [adrenodoxin] + H2O [RHEA:45236]
  (25R)-cholest-5-ene-3beta,26-diol + 2 reduced [adrenodoxin] + O2 + 2 H(+) => (25R)-3beta-hydroxy-5-cholesten-26-al + 2 oxidized [adrenodoxin] + 2 H2O [RHEA:46092]
  (25R)-3alpha,7alpha,12alpha-trihydroxy-5beta-cholestan-26-al + 2 reduced [adrenodoxin] + O2 + H(+) => (25R)-3alpha,7alpha,12alpha-trihydroxy-5beta-cholestan-26-oate + 2 oxidized [adrenodoxin] + H2O [RHEA:34627]
  5beta-cholestane-3alpha,7alpha,12alpha-triol + 2 reduced [adrenodoxin] + O2 + 2 H(+) => (25R)-5beta-cholestane-3alpha,7alpha,12alpha,26-tetrol + 2 oxidized [adrenodoxin] + H2O [RHEA:14373]
  Cofactors: heme
  Location: Mitochondrion inner membrane; Peripheral membrane protein
  Evidence for the pathway: by similarity
Member: 25-hydroxyvitamin D-1 alpha hydroxylase, mitochondrial, gene Cyp27b1, UniProt O35132, EC 1.14.15.18
  calcidiol + 2 reduced [adrenodoxin] + O2 + 2 H(+) = calcitriol + 2 oxidized [adrenodoxin] + H2O [RHEA:20573]
  secalciferol + 2 reduced [adrenodoxin] + O2 + 2 H(+) = calcitetrol + 2 oxidized [adrenodoxin] + H2O [RHEA:49064]
  Cofactors: heme
  Location: Mitochondrion membrane
